Curated chemical-gene interactions, Comparative Toxicogenomics Database
Organism: Mus musculus

The compound results in increased expression of mRNA:
- Angpt1 (PMID 16735674)

The compound results in increased expression of protein:
- Angpt1 (PMID 16735674)

The compound results in decreased expression of protein:
- Slc26a4 (PMID 22811483)

Effects on cell and tissue processes:
- the compound results in increased angiogenesis, in Brain, Endothelial Cells (PMID 16735674)

Compound: 2,2'-(hydroxynitrosohydrazono)bis-ethanamine (MeSH C094210)
